Reaction: Uroporphyrinogen I + Reduced acceptor <=> Uroporphyrin I + Acceptor + 6 H+
KEGG reaction R04971

Equation:
Uroporphyrinogen I + Reduced acceptor <=> Uroporphyrin I + Acceptor + 6 H+

Compounds:
  Acceptor (C00028)
  Reduced acceptor (C00030)
  H+ (C00080, H)
  Uroporphyrinogen I (C05766, C40H44N4O16)
  Uroporphyrin I (C05767, C40H38N4O16)

Substrate-product pairs:
  Uroporphyrinogen I / Uroporphyrin I (RC00885)

Pathways:
  Porphyrin metabolism (map00860)
  Biosynthesis of secondary metabolites (map01110)
